#; yciABC

Organism: Bacillus subtilis 168
Source: DBTBS 4.1

Genes; Synonyms; Direction; Genome position; function, COG ID and conserved groups, where given
yciA; +; 364259..365173; COG1469S
yciB; +; 365170..365754; COG1376S
yciC; +; 366063..367256; COG0523R; x0659-BAC
Operon evidence: downstream genes are on the opposite strand
Reference: Gaballa A & Helmann JD (1998)
Comments: Internal promoter in front of yciC.
Binding factor
Regulation; Location; Absolute position; Binding seq.(cis-element); Experimental evidence
SigA; Promoter; -40:+25; 364181..364245; TTTCTCTTGATTTTCAACAGTGAACCGATCAAAATAAATAGTAATTATTACGATTTGTTAGTGAG
Gaballa A, et al. (2002): PE
Zur; Negative; -10:+18; 364211..364238; AAAATAAATAGTAATTATTACGATTTGT
Gaballa A, et al. (2002): GS FT
SigA; Promoter; -50:+20; 365752..365827; TGAATTGAAAACCGTTGACAAAAAGGAAAAAAGACCATACAATTTAAATCGTAACAATTACGTTTTATGATAAATG
Gaballa A, et al. (2002): PE Gabriel, S.E., et al. (2008): PE
Zur; Negative; -10:+18; 365792..365819; AATTTAAATCGTAACAATTACGTTTTAT
Gaballa A, et al. (2002): GS Gabriel, S.E., et al. (2008): SDM
Zur; Negative; +221:+248; 366022..366049; AATTTAAATCGTAATCATTCTATTTTAA
Gaballa A & Helmann JD (1998): DB RG GS HM FT Gaballa A, et al. (2002): GS Gabriel, S.E., et al. (2008): SDM
Terminator sequence; Absolute position; Position from stop codon; Free energy [kcal/mol]
Downstream of
AAAAAGCCGTCCCATGGGGAACGGCTTTTTTTAATGAAAC >>>>>>>> <<<<<<<<<
yciC
